Reaction: 4-(4-Deoxy-alpha-D-gluc-4-enuronosyl)-D-galacturonate <-> 2 5-Dehydro-4-deoxy-D-glucuronate (SABIO-RK)